EC 1.1.1.299: malate dehydrogenase [NAD(P)+] (BRENDA)
Synonyms: LDH-like MalDH, MDH II, NAD(P)-dependent malate dehydrogenase
BRENDA pathways: C4 and CAM-carbon fixation; alanine metabolism; citric acid cycle; methylaspartate cycle; photosynthesis
KEGG pathways: Biosynthesis of secondary metabolites; Carbon fixation in photosynthetic organisms; Glyoxylate and dicarboxylate metabolism; Methane metabolism; Microbial metabolism in diverse environments; Pyruvate metabolism
MetaCyc pathways: (S)-lactate fermentation to propanoate, acetate and hydrogen; C4 photosynthetic carbon assimilation cycle, NAD-ME type; C4 photosynthetic carbon assimilation cycle, NADP-ME type; C4 photosynthetic carbon assimilation cycle, PEPCK type; TCA cycle I (prokaryotic); TCA cycle II (plants and fungi); TCA cycle III (animals); TCA cycle IV (2-oxoglutarate decarboxylase); TCA cycle V (2-oxoglutarate synthase); TCA cycle VIII (Chlamydia); anaerobic energy metabolism (invertebrates, cytosol); formaldehyde assimilation I (serine pathway); gluconeogenesis I; gluconeogenesis III; glyoxylate cycle; incomplete reductive TCA cycle; malate/L-aspartate shuttle pathway; methylaspartate cycle; mixed acid fermentation; pyruvate fermentation to propanoate I; reductive TCA cycle I; reductive TCA cycle II; superpathway of glyoxylate cycle and fatty acid degradation

Protein in Flavobacterium frigidimaris: studied in [Oikawa 2005]
Reaction and mechanism in Flavobacterium frigidimaris: (S)-malate + NAD(P)+ = oxaloacetate + NAD(P)H + H+ (ordered bi-bi mechanism) [Oikawa 2005]
Substrates and products in Flavobacterium frigidimaris: (S)-malate + NAD+ -> oxaloacetate + NADH + H+ [Oikawa 2005]; (S)-malate + NADP+ -> oxaloacetate + NADPH + H+ [Oikawa 2005]; enzyme shows pro-R stereospecificity for hydrogen transfer at the C4 position of the nicotinamide moiety of the coenzyme. No substrates are: D-malate, malonate, L-glutamate, L-aspartate, D,L-2-hydroxybutanoate, D,L-3-hydroxybutanoate, citrate, maleate, succinate, L-tartrate, L-threonine, L-serine, L-hydroxymalonate, D-glutamate, 2-oxocaproate, 2-oxoisovalerate, glyoxylate, 2-oxoglutarate, 2-oxobutanoate [Oikawa 2005]; oxaloacetate + NADH + H+ -> L-malate + NAD+ [Oikawa 2005]
Cofactors in Flavobacterium frigidimaris: no cofactor: NADPH [Oikawa 2005]; NAD+ (relative activity of NAD+ to NADP+ is 43.9%) [Oikawa 2005]; NADH [Oikawa 2005]; NADP+ (relative activity of NAD+ to NADP+ is 43.9%) [Oikawa 2005]
Inhibitors (-) in Flavobacterium frigidimaris: CuCl2 (1 mM, 10% residual activity) [Oikawa 2005]; HgCl2 (1 mM, no residual activity) [Oikawa 2005]; iodoacetate (1 mM, 16.4% residual activity) [Oikawa 2005]; N-ethylmaleimide (1 mM, no residual activity) [Oikawa 2005]; ZnCl2 (1 mM, 27% residual activity) [Oikawa 2005]
KM in Flavobacterium frigidimaris: 0.028 mM for NAD+ (10°C) [Oikawa 2005]; 0.029 mM for NAD+ (20°C) [Oikawa 2005]; 0.03 mM for NAD+ (30°C) [Oikawa 2005]; 0.038 mM for NAD+ (40°C) [Oikawa 2005]; 0.269 mM for L-malate (20°C) [Oikawa 2005]; 0.288 mM for L-malate (30°C) [Oikawa 2005]; 0.543 mM for L-malate (10°C) [Oikawa 2005]; 0.74 mM for L-malate (40°C) [Oikawa 2005]
kcat in Flavobacterium frigidimaris: 41 s-1 for NAD+ (10°C) [Oikawa 2005]; 41.3 s-1 for L-malate (10°C) [Oikawa 2005]; 48.4 s-1 for L-malate (20°C) [Oikawa 2005]; 48.6 s-1 for NAD+ (20°C) [Oikawa 2005]; 83.2 s-1 for L-malate (30°C) [Oikawa 2005]; 83.4 s-1 for NAD+ (30°C) [Oikawa 2005]; 138 s-1 for L-malate (40°C) [Oikawa 2005]; 139 s-1 for NAD+ (40°C) [Oikawa 2005]
kcat/KM in Flavobacterium frigidimaris: 289 mM-1 s-1 for L-malate (30°C) [Oikawa 2005]; 2790 mM-1 s-1 for NAD+ (30°C) [Oikawa 2005]
Specific activity in Flavobacterium frigidimaris: 176 µmol/min/mg (30°C) [Oikawa 2005]
Subunits in Flavobacterium frigidimaris: tetramer (4 * 32000, SDS-PAGE) [Oikawa 2005]
Molecular weight in Flavobacterium frigidimaris: 32000 Da (4 * 32000, SDS-PAGE) [Oikawa 2005]; 123000 Da (gel filtration) [Oikawa 2005]
pH optimum in Flavobacterium frigidimaris: 8 (reduction of oxaloacetate) [Oikawa 2005]; 10.5 (oxidation of malate) [Oikawa 2005]
pH range in Flavobacterium frigidimaris: 4-10 (reduction of oxaloacetate) [Oikawa 2005]; 6.5-12 (oxidation of malate) [Oikawa 2005]
Temperature optimum in Flavobacterium frigidimaris: 40 °C (highest initial velocity) [Oikawa 2005]
Temperature range in Flavobacterium frigidimaris: 5-60 °C [Oikawa 2005]
pH stability in Flavobacterium frigidimaris: 4-10.5 [Oikawa 2005]
Thermal stability in Flavobacterium frigidimaris: 35 °C (half-life 26 min) [Oikawa 2005]; 40 °C (half-life 3 min) [Oikawa 2005]

Protein in Methanothermobacter thermautotrophicus: studied in [Thompson 1998]
Substrates and products in Methanothermobacter thermautotrophicus: (S)-malate + NAD+ -> oxaloacetate + NADH + H+ [Thompson 1998]; (S)-malate + NADP+ -> oxaloacetate + NADPH + H+ [Thompson 1998]; no substrate: pyruvate [Thompson 1998]; oxaloacetate + NADH -> L-malate + NAD+ [Thompson 1998]; oxaloacetate + NADPH -> L-malate + NADP+ [Thompson 1998]
Cofactors in Methanothermobacter thermautotrophicus: NAD+ [Thompson 1998]; NADH [Thompson 1998]; NADP+ [Thompson 1998]; NADPH [Thompson 1998]
Inhibitors (-) in Methanothermobacter thermautotrophicus: NADH (inhibitory above 0.2 mM) [Thompson 1998]; NADPH (inhibitory above 0.2 mM) [Thompson 1998]
KM in Methanothermobacter thermautotrophicus: 0.09 mM for NADPH (pH 7.6) [Thompson 1998]; 0.09 mM for NADH (pH 7.6) [Thompson 1998]; 0.09 mM for oxaloacetate (pH 7.6) [Thompson 1998]; 0.4 mM for malate (pH 7.6) [Thompson 1998]; 0.4 mM for malate (at pH 7.6 and 60°C) [Thompson 1998]; 0.5 mM for NAD+ (pH 7.6) [Thompson 1998]
Specific activity in Methanothermobacter thermautotrophicus: 1 µmol/min/mg (pH 7.6, oxidation of malate, cosubstrate NAD+) [Thompson 1998]; 1 µmol/min/mg (pH 7.6, oxidation of malate, cosubstrate NADP+) [Thompson 1998]; 52 µmol/min/mg (pH 7.6, reduction of oxaloacetate, cosubstrate NADP+) [Thompson 1998]; 60 µmol/min/mg (pH 7.6, reduction of oxaloacetate, cosubstrate NAD+) [Thompson 1998]
Subunits in Methanothermobacter thermautotrophicus: x * 36000, SDS-PAGE, x * 36700, calculated [Thompson 1998]
Molecular weight in Methanothermobacter thermautotrophicus: 36000 Da (x * 36000, SDS-PAGE, x * 36700, calculated) [Thompson 1998]; 36700 Da (x * 36000, SDS-PAGE, x * 36700, calculated) [Thompson 1998]
Names used in Methanothermobacter thermautotrophicus: MDH II (uses both NADP+ and NAD+) [Thompson 1998]

Protein in Ignicoccus islandicus: studied in [Roche 2019]
Natural substrates and products in Ignicoccus islandicus: oxaloacetate + NADH + H+ -> (S)-malate + NAD+ [Roche 2019]; oxaloacetate + NADPH + H+ -> (S)-malate + NADP+ [Roche 2019]
Substrates and products in Ignicoccus islandicus: oxaloacetate + NADH + H+ -> (S)-malate + NAD+ (the enzyme strongly prefers oxaloacetate by three orders of magnitude compared to pyruvate) [Roche 2019]; pyruvate + NADH + H+ -> ? (weak catalytic efficiency with pyruvate) [Roche 2019]
Cofactors in Ignicoccus islandicus: NAD+ [Roche 2019]; NADP+ [Roche 2019]
Inhibitors (-) in Ignicoccus islandicus: oxaloacetate [Roche 2019]
Ki in Ignicoccus islandicus: 0.24 mM for oxaloacetate (at pH 7.0 and 70°C) [Roche 2019]
KM in Ignicoccus islandicus: 0.38 mM for oxaloacetate (at pH 7.0 and 70°C) [Roche 2019]
kcat in Ignicoccus islandicus: 8 s-1 for pyruvate (at pH 6.0 and 70°C) [Roche 2019]; 444 s-1 for oxaloacetate (at pH 7.0 and 70°C) [Roche 2019]
kcat/KM in Ignicoccus islandicus: 1200 mM-1 s-1 for oxaloacetate (at pH 7.0 and 70°C) [Roche 2019]
Subunits in Ignicoccus islandicus: homotetramer (x-ray crystallography) [Roche 2019]
Molecular weight in Ignicoccus islandicus: 124000 Da (size exclusion chromatography-multi angle laser light scattering) [Roche 2019]; 133000 Da (calculated from amino acid sequence) [Roche 2019]
Crystal structure in Ignicoccus islandicus: apoenzyme, sitting drop vapor diffusion method, using 10% (w/v) PEG 6000 and 100 mM EPES at pH 7.0 [Roche 2019]
Cloning in Ignicoccus islandicus: expressed in Escherichia coli BL21(DE) cells [Roche 2019]
Purification in Ignicoccus islandicus: Q Sepharose column chromatography and Superpose 12 gel filtration [Roche 2019]
Names used in Ignicoccus islandicus: LDH-like MalDH [Roche 2019]; NAD(P)-dependent malate dehydrogenase [Roche 2019]

Protein in Flavobacterium frigidimaris KUC-1: studied in [Oikawa 2005]
Substrates and products in Flavobacterium frigidimaris KUC-1: (S)-malate + NAD+ -> oxaloacetate + NADH + H+ [Oikawa 2005]; (S)-malate + NADP+ -> oxaloacetate + NADPH + H+ [Oikawa 2005]; enzyme shows pro-R stereospecificity for hydrogen transfer at the C4 position of the nicotinamide moiety of the coenzyme. No substrates are: D-malate, malonate, L-glutamate, L-aspartate, D,L-2-hydroxybutanoate, D,L-3-hydroxybutanoate, citrate, maleate, succinate, L-tartrate, L-threonine, L-serine, L-hydroxymalonate, D-glutamate, 2-oxocaproate, 2-oxoisovalerate, glyoxylate, 2-oxoglutarate, 2-oxobutanoate [Oikawa 2005]

References:
[Oikawa 2005] Oikawa, T.; Yamamoto, N.; Shimoke, K.; Uesato, S.; Ikeuchi, T.; Fujioka, T. Purification, characterization, and overexpression of psychrophilic and thermolabile malate dehydrogenase of a novel antarctic psychrotolerant, Flavobacterium frigidimaris KUC-1 (2005), Biosci. Biotechnol. Biochem., 69, 2146-2154.
[Thompson 1998] Thompson, H.; Tersteegen, A.; Thauer, R.; Hedderich, R. Two malate dehydrogenases in Methanobacterium thermoautotrophicum (1998), Arch. Microbiol., 170, 38-42.
[Roche 2019] Roche, J.; Girard, E.; Mas, C.; Madern, D. The archaeal LDH-like malate dehydrogenase from Ignicoccus islandicus displays dual substrate recognition, hidden allostery and a non-canonical tetrameric oligomeric organization (2019), J. Struct. Biol., 208, 7-17 .